Metabolic crosstalk between neurons and glia involving lactate is implicated in epilepsy
The lactate metabolism and protein lactylation in epilepsy. Xi Kuang, et al. Front Cell Neurosci. 2024;18(NA). PMC11772370, F1

The metabolic crosstalk between neurons and glia involving lactate is implicated in epilepsy. 1. Both glucose and lactate can serve as energy substrates for neurons. Glucose is primarily taken up by neurons via GLUT3, while lactate, mainly provided by astrocytes and microglia, is mostly taken up by neurons via MCT2 during situations of intense stimulation of neural function. In a hypoxic environment, within neurons, the lactate generated from glucose through glycolysis and the lactate transferred into the cell by MCT2 are spread on the mitochondrial membrane by MCT1 and MCT2. There, they penetrate the TCA cycle, and the TCA contributes to the production of a significant amount of ATP and ROS through the promotion of oxidative phosphorylation. The ATP not only supports neuronal excitation but also activates the NLRP3/NF-κB pathway in microglia, leading to epilepsy. The mtROS may cause epilepsy by inducing oxidative stress in neurons, but PPP can reduce it by synthesizing glutathione, an antioxidant. Additionally, lactate can lead to epilepsy by enhancing the lactylation levels of proteins related to mitochondrial function, such as inducing Ca2+ overload-mediated mitochondrial apoptosis by promoting lactylation of key proteins of the Ca2+ signaling pathway, Scl25a4 (K245), Slc25a5 (K96) and Vdac1 (K20, K266). The transfer of HMGB1 from the nucleus to the cytoplasm can help coordinate homophilin lactylation, leading to epileptogenesis by mediating neuronal mitochondrial dysfunction. However, astrocytes maintain normal neuronal physiological activity and reduce epileptogenesis by providing healthy mitochondria to neurons. 2. In astrocytes, glucose taken up by the GLUT1 channel is converted into lactate, which is primarily exported by the MCT1/4 and used as an energy source by neurons. Both microglia and astrocytes can secrete HMGB1, which is a damage-associated molecular pattern and continues to induce the activation of glial cells and the inflammatory damage of neurons, leading to the occurrence of epilepsy. Meanwhile, HMGB1 secreted by microglia can mediate epileptogenesis through activation of the NF-κB pathway in astrocytes. 3. In a hypoxic environment, the lactate generated by glycolysis in microglia not only supports neuronal energy metabolism but also facilitates the lactylation of histones H3K18 and H4K12, which enhances the expression of NF-κB and glycolysis-related genes. NF-κB can trigger the onset of epilepsy, and the enzymes, such as LDH, HIF-1α, and PKM2, can further promote the production of lactate, which then helps in the lactylation of histones, ultimately intensifying the symptoms of epilepsy. Adenosine triphosphate (ATP); glucose transporter 1/3 (GLUT1/3); glutathione (GSH); high-mobility group box 1 (HMGB1); hypoxia-inducible factor 1 alpha (HIF-1α); K (Lysine); monocarboxylate transporter (MCT); mitochondria reactive oxygen species (mtROS); NLR family pyrin domain containing 3 (NLRP3); nuclear factor kappa-B (NF-κB); pentose phosphate pathway (PPP); pyruvate kinase isozymes M2 (PKM2); and tricarboxylic acid cycle (TCA)

Automatic matches of the figure's words to Homo sapiens gene names (unchecked): VDAC1, SLC25A5, HMGB1, NLRP3
